CP-25 on cells and possible mechanisms
CP-25, a compound derived from paeoniflorin: research advance on its pharmacological actions and mechanisms in the treatment of inflammation and immune diseases. Xue-zhi Yang, et al. Acta Pharmacol Sin. 2020 Nov;41(11):1387-1394. PMC7656585, F2

CP-25 regulates the function of various cells, influencing the numbers of B-cell subtypes, Th1/Th2 and Th17/Treg balance, FLS-secreted cytokines and FLS proliferation, EC activation, macrophage polarization, and DC maturation. The anti-inflammatory and immunomodulatory functions of CP-25 are attributed to its target, GRK2, which is a multifunctional hub of signaling networks and GPCR pathways. In addition, CP-25 can also inhibit the BAFF-induced TRAF2/NF-κB pathway. CP-25 has been proven to be effective in improving the clinical manifestations of arthritis in animal models and ESS in mice, but further clinical trials are needed. The role of CP-25 in immune, inflammatory and GRK2-related diseases is also worthy of further study. BAFF B-cell-activating factor, NF-κB nuclear transcription factor-κB, TRAF2 tumor necrosis factor receptor-associated factor 2, RA rheumatoid arthritis, pSS primary Sjögren’s syndrome, MS multiple sclerosis, AS ankylosing spondylitis, ACD allergic contact dermatitis, PsA psoriasis arthritis, SLE systemic lupus erythematosus.

Text mining of the figure suggests these Homo sapiens genes: CD80, CD40, CD83, CD86, CD19, CD27, IL1B, TH, ARG1, PSS, CXCL13, CXCL12, CXCR4, CXCR5, GRK2, TRAF2, HLA-DRB1, ACD
